LINC02527 (Homo sapiens): relations recorded in Comparative Toxicogenomics Database

LINC02527 is affected by Lactic Acid [PMID 30851411].